Organism: Homo sapiens
Source: UniProt tissue, tissue

Members (2):
1. PHLPP1, PHLPP2

Category: Largely excluded from the crypt bases